Reaction class: C1a-C1b:*-O1a:C1z-C1z; C1x-C1y:*-O1a:C1x+C1z-C1x+C1z
KEGG reaction class RC02022 (atom-type changes at the reaction centre, the different atoms and the matched atoms)

Substrate-product pairs:
  beta-Amyrin / Soyasapogenol B

Reactions:
  beta-Amyrin + Oxygen <=> Soyasapogenol B (R06501)
